TAX1BP1 (Homo sapiens): relations recorded in Comparative Toxicogenomics Database
Pathway Commons computed the links between genes from records about chemicals. Many just mean that two genes share a chemical or a treatment in the cited papers.

TAX1BP1 is affected by 1-nitropyrene [PMID 19041380]; 2,3,7,8-tetrachlorodibenzodioxine [PMID 17101203, 19770486]; 4-phenylbutyric acid [PMID 14583596]; CGP 52608 [PMID 28238834]; Copper [PMID 20971185]; FR900359 [PMID 37730182]; Resveratrol [PMID 23557933]; Silver [PMID 26014281]; acrylamide [PMID 28959563, 32763439]; aflatoxin B1 [PMID 27153756]; benzo[a]pyrene [PMID 27901495]; bisphenol A [PMID 25181051, 30903817, 31601247]; cadmium atom [PMID 35301059]; chloropicrin [PMID 26352163]; cobalt dichloride [PMID 19376846]; copper(II) sulfate [PMID 19549813]; cyclosporin A [PMID 20106945, 25562108]; dicrotophos [PMID 28302478]; doxorubicin [PMID 29803840]; fulvestrant [PMID 31601247]; gallic acid [PMID 34408198]; isoflavones [PMID 17374662]; okadaic acid [PMID 23561263]; sunitinib [PMID 31533062]; thimerosal [PMID 27188386].
TAX1BP1 is affected by tunicamycin [PMID 22378314]; valproic acid [PMID 29154799].
TAX1BP1 is in a complex with RORA.